Organism: Mycobacterium tuberculosis (strain CDC 1551 / Oshkosh)

Member: O-phosphoserine sulfhydrylase, gene cysM (MT1377), UniProt P9WP52, EC 2.5.1.113
  [CysO sulfur-carrier protein]-C-terminal-Gly-aminoethanethioate + O-phospho-L-serine + H(+) = [CysO sulfur-carrier protein]-Gly-NH-CH2-C(O)-S-L-Cys + phosphate [RHEA:48740]
  Cofactors: pyridoxal 5'-phosphate
Member: Sulfur carrier protein CysO, gene cysO (MT1376.1), UniProt P9WP32
  Function: In its thiocarboxylated form (CysO-COSH), is the sulfur donor in the CysM-dependent cysteine biosynthetic pathway. May be of particular importance for cysteine biosynthesis in the persistent phase of M.tuberculosis (By similarity).
Member: CysO-cysteine peptidase, gene mec (MT1376), UniProt P9WHS0, EC 3.13.1.6
  [CysO sulfur-carrier protein]-Gly-NH-CH2-C(O)-S-L-Cys + H2O = [CysO sulfur-carrier protein]-C-terminal Gly-Gly + L-cysteine + H(+) [RHEA:48732]
  Cofactors: Zn(2+)

Sub-pathway: L-cysteine from L-homocysteine and L-serine
Step 1 of 2: Cystathionine beta-synthase, gene cbs (MT1108), UniProt P9WP50, EC 4.2.1.22
  L-homocysteine + L-serine => L,L-cystathionine + H2O [RHEA:10112]
  Cofactors: pyridoxal 5'-phosphate
  Regulation: Allosterically activated by S-adenosyl-methionine/AdoMet.
  Evidence for the pathway: by similarity

Sub-pathway: L-cysteine from L-serine
Step 2 of 2: O-acetylserine sulfhydrylase, gene cysK1 (MT2397), UniProt P9WP54, EC 2.5.1.47
  O-acetyl-L-serine + hydrogen sulfide = L-cysteine + acetate [RHEA:14829]
  Cofactors: pyridoxal 5'-phosphate
  Function: Catalyzes the conversion of O-acetylserine (OAS) to cysteine through the elimination of acetate and addition of hydrogen sulfide.

Pathway: L-cysteine biosynthesis (amino-acid biosynthesis) in Mycobacterium tuberculosis (strain CDC 1551 / Oshkosh).
